Inactive Mitogen-activated protein kinase 1 (Mitogen-activated protein kinase 1, MAPK1, UniProt P28482)

Organism: Homo sapiens
Cofactors: Magnesium
EC: 2.7.11.24

Function
Acts as a transcriptional repressor. Binds to a [GC]AAA[GC] consensus sequence. Repress the expression of interferon gamma-induced genes. Seems to bind to the promoter of CCL5, DMP1, IFIH1, IFITM1, IRF7, IRF9, LAMP3, OAS1, OAS2, OAS3 and STAT1. Transcriptional activity is independent of kinase activity

Reactions it takes part in
Inactive Mitogen-activated protein kinase 1 => Active Mitogen-activated protein kinase 1; catalysed by Active Dual specificity mitogen-activated protein kinase kinase 2
Inactive Mitogen-activated protein kinase 1 => Active Mitogen-activated protein kinase 1; catalysed by Active Dual specificity mitogen-activated protein kinase kinase 1